Newly identified competence genes

Organism: Bacillus subtilis 168
Source: SubtiWiki functional category

Genes and their functions:
- cpgA (BSU_15780): ribosome assembly, coordination of peptidoglycan deposition in the cell wall, metabolite proofreading
   product: GTPase
   reaction: dephosphorylation of 4-phosphoerythronate thus preventing inhibition of gndA [PMID 30948730]
   modification: in vitro phosphorylated on Thr-166 by prkC, dephosphorylated by prpC [PMID 22544754, 19246764]
- cysE (BSU_00930): biosynthesis of cysteine
   product: serine O-acetyltransferase
   EC: 2.3.1.30
   reaction: acetyl-CoA + L-serine => CoA + O-acetyl-L-serine (according to UniProt)
   localization: cytoplasm (according to UniProt)
- glyA (BSU_36900): biosynthesis of glycine
   product: serine hydroxymethyltransferase
   EC: 2.1.2.1
   reaction: (6R)-5,10-methylene-5,6,7,8-tetrahydrofolate + glycine + H2O => (6S)-5,6,7,8-tetrahydrofolate + L-serine (according to UniProt); generation of 5-formyl-THF as a side product
   cofactors: PLP (according to UniProt)
   modification: phosphorylated on ser/ thr/ tyr [PMID 16493705], [PMID 17726680]
   localization: cytoplasm (according to Swiss-Prot)
- gpsA (BSU_22830): biosynthesis of phospholipids
   product: glycerol-3-phosphate dehydrogenase (NAD)
   EC: 1.1.1.94
   reaction: NAD+ + sn-glycerol 3-phosphate => dihydroxyacetone phosphate + H+ + NADH (according to UniProt); NADP+ + sn-glycerol 3-phosphate => dihydroxyacetone phosphate + H+ + NADPH (according to UniProt)
   localization: cytoplasm [PMID 15743965]
- greA (BSU_27320): transcription elongation
   product: transcription elongation factor
   reaction: resolves stalled RNA polymerase at promoter or promoter-proximal regions; required for repair of DNA lesions during growth [PMID 32041798]; promotes error-prone DNA repair during stress to promote genetic diversity [PMID 32041798]
   localization: uniformly distributed throughout the nucleoid [PMID 16707701, 21515770]
- ndh (BSU_12290): respiration
   product: NADH dehydrogenase (Menaquinone 7 & no proton)
   cofactors: FAD [PMID 31133996]
   localization: membrane associated [PMID 18763711]
- pdhB (BSU_14590): links glycolysis and TCA cycle
   product: pyruvate dehydrogenase (E1 beta subunit)
   EC: 1.2.4.1
   reaction: [dihydrolipoyllysine-residue acetyltransferase]-(R)-N6-lipoyl-L-lysine + H+ + pyruvate => [dihydrolipoyllysine-residue acetyltransferase]-(R)-N6-(S8-acetyldihydrolipoyl)-L-lysine + CO2 (according to UniProt)
   effectors: Inhibited thiamine 2-thiothiazolone diphosphate and NADH [PMID 6414463]; Low sensibility to NADPH; inhibited upon interaction with pdhI [PMID 36815589]
   kinetics: Michaelis-Menten [PMID 6414463]
   modification: phosphorylation on (Ser-302 OR Ser-306) [PMID 17218307]
   localization: membrane associated [PMID 18763711]
- pdhC (BSU_14600): links glycolysis and TCA cycle
   product: pyruvate dehydrogenase (dihydrolipoamide acetyltransferase E2 subunit)
   EC: 2.3.1.12
   reaction: (R)-N6-dihydrolipoyl-L-lysyl-[protein] + acetyl-CoA => (R)-N6-(S8-acetyldihydrolipoyl)-L-lysyl-[protein] + CoA (according to UniProt)
   cofactors: lipoic acid (on Lys-43), can probably be removed by srtN [PMID 28900027]
   effectors: Inhibited by thiamine 2-thiothiazolone diphosphate and NADH [PMID 6414463]; Low sensibility to NADPH
   kinetics: Michaelis-Menten [PMID 6414463]
   modification: phosphorylated (Ser/Thr/Tyr) [PMID 17726680]
   localization: membrane associated [PMID 18763711]; cytoplasm (homogeneously distributed throughout the cell) [PMID 24825009]
- pdxS (BSU_00110): pyridoxal-5-phosphate biosynthesis
   product: pyridoxal-5-phosphate synthase (synthase domain)
   EC: 4.3.3.6
   reaction: Catalyzes the formation of pyridoxal 5'-phosphate from ribose 5-phosphate (RBP), glyceraldehyde 3-phosphate (G3P) and ammonia. The ammonia is provided by the pdxT subunit. (according to UniProt); aldehydo-D-ribose 5-phosphate + D-glyceraldehyde 3-phosphate + L-glutamine => H+ + 3 H2O + L-glutamate + phosphate + pyridoxal 5'-phosphate (according to UniProt)
   modification: phosphorylated on Arg-8 [PMID 22517742]; phosphorylated on STY [PMID 16493705], [PMID 17726680]
- pdxT (BSU_00120): pyridoxal-5-phosphate biosynthesis
   product: pyridoxal-5-phosphate synthase (glutaminase domain)
   EC: 4.3.3.6
   reaction: Catalyzes the hydrolysis of glutamine to glutamate and ammonia as part of the biosynthesis of pyridoxal 5'-phosphate. The resulting ammonia molecule is channeled to the active site of pdxS. (according to UniProt); aldehydo-D-ribose 5-phosphate + D-glyceraldehyde 3-phosphate + L-glutamine => H+ + 3 H2O + L-glutamate + phosphate + pyridoxal 5'-phosphate (according to UniProt)
   localization: cytosol (according to UniProt)
- pfkA (BSU_29190): catabolic enzyme in glycolysis
   product: 6-phosphofructokinase
   EC: 2.7.1.11
   reaction: ATP + β-D-fructose-6-P => ADP + β-D-fructose-1,6-bisphosphate + H+ (according to UniProt)
   cofactors: Mg2+
   effectors: Inhibited by citrate, PEP (Hill Coefficient 3) and Ca2+ (competes with Mg2+) in B. licheniformes [PMID 4269800].; Inhibited by ATP (competitively) and fructose-6-P (non-competitively) in G. stearothermophillus [PMID 8136379]; Activated by GDP and ADP in lower concentrations (1 mM); above that inhibition, competing with the ATP for the binding site (in G. stearothermophillus) [PMID 7873536]; Activated by NH4+ [PMID 7873536]
   kinetics: Allosteric Regulation (Reversible) [PMID 4269800]
   modification: phosphorylated on Arg-233 [PMID 22517742]
   localization: cytoplasm (homogeneous) [PMID 29439991, 16479537, 27708634]
- pgi (BSU_31350): enzyme in glycolysis / gluconeogenesis
   product: glucose-6-phosphate isomerase
   EC: 5.3.1.9
   reaction: aldehydo-D-glucose-6-P => keto-D-fructose-6-P (according to UniProt)
   effectors: competitively inhibited by 6-phosphogluconate (in B.caldotenax, B.stearothermophilus) [PMID 7400125]
   modification: phosphorylation on Thr-39 [PMID 17218307]; phosphorylated on Arg-5 [PMID 31221751]
   localization: cytoplasm (homogeneously distributed throughout the cell) [PMID 24825009]
- pgk (BSU_33930): enzyme in glycolysis/ gluconeogenesis
   product: phosphoglycerate kinase
   EC: 2.7.2.3
   reaction: 3-phosphoglycerate + ATP => 1,3-bisphosphoglycerate + ADP (according to UniProt)
   cofactors: Mg2 or Mn2 [PMID 7154941]
   effectors: Inhibited by Co2 , NDP and NMP [PMID 7154941]
   kinetics: Two Substrate Reversible Michaelis-Menten [PMID 7154941]
   modification: phosphorylation on Ser-183 AND Thr-299 [PMID 17218307], [PMID 17726680]
- prmC (BSU_37000): peptide release factor methylation
   product: N5-glutamine methyltransferase
   EC: 2.1.1.297
   reaction: L-glutaminyl-[peptide chain release factor] + S-adenosyl-L-methionine => H+ + N5-methyl-L-glutaminyl-[peptide chain release factor] + S-adenosyl-L-homocysteine (according to UniProt)
- ptsI (BSU_13910): PTS-dependent sugar transport
   product: phosphotransferase system (PTS) enzyme I
   EC: 2.7.3.9
   reaction: L-histidyl-[protein] + phosphoenolpyruvate => N-phospho-L-histidyl-[protein] + pyruvate (according to UniProt); PEP-dependent autophosphorylation on His-189, transfer of the phosphoryl group to HPr]] (His-15)
   cofactors: Magnesium
   modification: transient autophosphorylation on His-189; in vivo also phosphorylated on Ser-34 or Ser-36 [PMID 17218307]
   localization: cytoplasm, even distribution [PMID 23475962]
- purB (BSU_06440): purine biosynthesis
   product: adenylsuccinate lyase
   EC: 4.3.2.2
   reaction: N6-(1,2-dicarboxyethyl)-AMP => AMP + fumarate (according to UniProt); (2S)-2-[5-amino-1-(5-phospho--D-ribosyl)imidazole-4-carboxamido]succinate => 5-amino-1-(5-phospho--D-ribosyl)imidazole-4-carboxamide + fumarate (according to UniProt)
- pyrF (BSU_15550): pyrimidine biosynthesis
   product: orotidine-5-phosphate decarboxylase
   EC: 4.1.1.23
   reaction: H+ + orotidine 5'-phosphate => CO2 + UMP (according to UniProt)
- rplK (BSU_01020): translation
   product: ribosomal protein L11 (uL11)
   reaction: recruitment of rqcH to the 50S subunit of stalled ribosomes [PMID 34255840]
   modification: phosphorylated on Arg-94 [PMID 22517742]
   localization: ribosome (according to UniProt)
- tpi (BSU_33920): enzyme in glycolysis/ gluconeogenesis
   product: triosephosphate isomerase
   EC: 5.3.1.1
   reaction: D-glyceraldehyde-3-P => dihydroxyacetone-P (according to UniProt)
   effectors: inhibited by 2-phosphoglycolate (in B. stearothermophilus) [PMID 8580851]
   modification: phosphorylation on Ser-213 [PMID 17218307]
   localization: cytoplasm (homogeneously distributed throughout the cell) [PMID 24825009, 16479537]
- tsaC (BSU_36950): tRNA modification
   product: L-threonylcarbamoyl-AMP synthase
   EC: 2.7.7.87
   reaction: conversion of L-threonine, bicarbonate/CO2 and ATP to give the intermediate L-threonylcarbamoyl-AMP (TC-AMP) and pyrophosphate as products [PMID 23072323]; biosynthesis of the hypermodified base threonylcarbamoyladenosine (t(6)A), a universal modification found at position 37 of ANN decoding tRNAs, which imparts a unique structure to the anticodon loop enhancing its binding to ribosomes in vitro (shown for the corresponding E. coli protein YrdC) [PMID 19287007]; ATP + hydrogencarbonate + L-threonine => diphosphate + H2O + L-threonylcarbamoyladenylate (according to UniProt)
- yfhF (BSU_08510): survival of ethonol stress and at low temperatures
- yjlC (BSU_12280): unknown
   product: essential subunit of NADH dehydrogenase ndh-yjlC
   localization: associated to the membrane [PMID 40855134]
- ykcB (BSU_12880): unknown
   product: glucosyltransferase
- yqhH (BSU_24580): unknown
- ytrA (BSU_30460): control of cell envelope stress responses
   product: transcriptional repressor (GntR family)
- ywlF (BSU_36920): pentose phosphate pathway
   product: ribose-5-phosphate isomerase
   EC: 5.3.1.-
   effectors: Inhibited by 6-phosphogluconate and AMP [PMID 7144591]; Inhibited by divalent ions such as Ag2+, Mg2+, Co2+ and Zn2+ [PMID 956158]; Activated by EDTA and 2-mercaptoethanol [PMID 7144591]
   kinetics: Reversible Mass Action Kinetics [PMID 956158] [PMID 7144591]

Parent categories: Information processing > Genetics
